Relations of Homo sapiens cholesta-5,7-dien-3beta-ol in Recon X, through Pathway Commons
The pairs below are inferred automatically from reactions and complexes. Any citations are for those, not for the pair itself.

cholesta-5,7-dien-3beta-ol is produced from 5alpha-cholest-7-en-3beta-ol [PMID 10344195, 12189593, 12812989, 14404284, 26114596]; previtamin D3 [PMID 6281884].
cholesta-5,7-dien-3beta-ol is used to produce cholesterol [PMID 9465114, 14404284, 15670717, 26114596]; previtamin D3 [PMID 6281884].